# biochanin-A reductase
EC 1.3.1.46
Class: Oxidoreductases > Acting on the CH-CH group of donors > With NAD+ or NADP+ as acceptor
Systematic name: dihydrobiochanin-A:NADP+ Delta2-oxidoreductase

Reaction
* dihydrobiochanin A + NADP+ = biochanin A + NADPH + H+

Reactions in KEGG
* Dihydrobiochanin A + NADP+ <=> Biochanin A + NADPH + H+ (R02954)

Substrates
* dihydrobiochanin A; NADP+

Products
* biochanin A; NADPH; H+

Pathways
* Isoflavonoid biosynthesis (map00943)

Comment
* Some other isoflavones are reduced to the corresponding isoflavanones.

History
* EC 1.3.1.46 created 1990

References
* Tiemann K et al. Isolation of NADPH:isoflavone oxidoreductase, a new enzyme of pterocarpan biosynthesis in cell suspensions of Cicer arietinum. FEBS Lett 213:324-328 (1987)
